Organism: Fusobacterium nucleatum subsp. nucleatum (strain ATCC 25586 / DSM 15643 / BCRC 10681 / CIP 101130 / JCM 8532 / KCTC 2640 / LMG 13131 / VPI 4355)

Sub-pathway: UDP from UMP (UMPK route)
Step 1 of 1: Uridylate kinase, gene pyrH (FN1622), UniProt Q8R6G5, EC 2.7.4.22
  UMP + ATP = UDP + ADP [RHEA:24400]
  Regulation: Inhibited by UTP.
  Location: Cytoplasm
  Function: Catalyzes the reversible phosphorylation of UMP to UDP.
  Evidence for the pathway: by sequence model

Pathway: CTP biosynthesis via de novo pathway (pyrimidine metabolism) in Fusobacterium nucleatum subsp. nucleatum (strain ATCC 25586 / DSM 15643 / BCRC 10681 / CIP 101130 / JCM 8532 / KCTC 2640 / LMG 13131 / VPI 4355).
